Rationale to target mechanistic target of rapamycin (mTOR) in renal cell carcinoma (RCC)
Mechanistic Target of Rapamycin Inhibitors in Renal Cell Carcinoma: Potential, Limitations, and Perspectives. Seraina Faes, et al. Front Cell Dev Biol. 2021;9:636037. PMC8005589, F1

Rationale to target mechanistic target of rapamycin (mTOR) in renal cell carcinoma (RCC). Components of mTOR signaling pathway are frequently mutated in RCC resulting in mTORC1 overactivation. In turn, mTORC1 promotes tumor cell growth and VEGF production either directly or by upregulating expression levels of hypoxia-inducible factor (HIF)-α factors. In addition mTORC1 promotes endothelial cell functions that are relevant to tumor angiogenesis including endothelial cell proliferation, survival, and migration.

Automatic matches of the figure's words to Homo sapiens gene names (unchecked): PTEN, PDK1, VHL, TSC2, TSC1, RHEB
Automatic matches of the figure's words to Mus musculus gene names (unchecked): Pten, Pdk1, Vhl, Tsc2, Tsc1, Rheb
